Intervention effect of acupuncture on tumor microenvironment
Acupuncture in remodeling the tumor microenvironment: current status and challenges. Jinming Liu, et al. Front Immunol. 2026 Apr 01;17(NA). PMC13079644, F1

The intervention effect of acupuncture on tumor microenvironment. Distal acupuncture can directly induce apoptosis in tumor cells and enhance tumor suppression when combined with chemotherapy or immunotherapy. It improves the tumor immune microenvironment and activates antitumor immune responses by modulating the infiltration and function of innate immune cells (such as NK cells, macrophages, and dendritic cells) and adaptive immune cells (T and B lymphocytes), as well as by balancing cytokine levels. Additionally, acupuncture upregulates NMDA receptors in the brain central nervous system, influences the Hedgehog signaling pathway, and further downregulates Occludin protein expression, thereby increasing blood-brain barrier permeability and enhancing drug delivery efficiency at the tumor site. Notably, peritumoral acupuncture can downregulate the VEGF/VEGFR pathway and targets such as GLO1, promoting tight junctions in tumor vascular endothelial cells and pericyte coverage, leading to vascular normalization. A image created with BioRender.com

Candidate Homo sapiens genes, from OCR of the figure and alias matching: CD4, NRP1, GLO1
